ADH1B (Homo sapiens): relations recorded in Recon X
These relations were computed from reaction records, so a cited paper may support only one of the underlying steps.

ADH1B catalyses a step that follows the step catalysed by ACAA2 [PMID 7649996, 7775433, 7923814, 9469587, 9568246, 9819701 and 8 more]; ACADL [PMID 1047780, 8973539, 11135616]; ACADM [PMID 1047780, 2565344, 3035565, 8973539, 9819701, 11135616 and 2 more]; ACADS [PMID 2565344, 3035565, 20195903, 20490924]; ACADSB [PMID 1047780, 8973539, 11135616]; ACADVL [PMID 20195903, 20490924]; ACAT1 [PMID 676035]; ACOT2 [PMID 9153233, 10092594, 10578051, 10817395, 10944470, 11013297 and 4 more]; ACOT7 [PMID 9153233, 10092594, 10578051, 10817395, 10944470, 11013297 and 4 more]; ACOX1 [PMID 1047780, 8973539, 11135616]; ACSL1 [PMID 9784915, 10479480, 10675551, 11707336]; ACSL3 [PMID 9784915, 10479480, 10675551, 11707336]; ACSL4 [PMID 9784915, 10479480, 10675551, 11707336]; ACSL5 [PMID 9784915, 10479480, 10675551, 11707336]; ACSS1 [PMID 4326157, 11150295]; ADH1A [PMID 2296157, 4436331, 8460164, 9806434, 9823300, 11128434 and 4 more]; ADH1C [PMID 2296157, 4436331, 8460164, 9806434, 9823300, 11128434 and 6 more]; ADH4 [PMID 2296157, 4436331, 8460164, 9806434, 9823300, 11128434 and 6 more]; ADH5 [PMID 2296157, 4436331, 8460164, 9806434, 9823300, 11128434 and 4 more]; ADH6 [PMID 2296157, 4436331, 8460164, 9806434, 9823300, 11128434 and 4 more]; ADH7 [PMID 2296157, 4436331, 8460164, 9806434, 9823300, 11128434 and 4 more]; ADHFE1 [PMID 2296157, 4436331, 8460164, 9806434, 9823300, 11128434 and 4 more]; AKR1A1 [PMID 1537826, 2296157, 9823300, 12071861, 15987839]; AKR1B1 [PMID 1537826, 2296157, 9823300, 12071861, 15987839]; AKR7A2 [PMID 1537826, 2296157, 9823300, 12071861, 15987839].
ADH1B catalyses a step that follows the step catalysed by ALAS1 [PMID 2263504]; ALAS2 [PMID 2263504]; ALDH3B1 [PMID 3466164, 10424772, 12616643]; ALDH3B2 [PMID 3466164, 10424772, 12616643]; ALDH6A1 [PMID 1527093, 6418146, 10947204]; AOC1 [PMID 4436331, 8460164, 9131641, 9806434, 11128434, 11136547 and 3 more]; AOC2 [PMID 3466164, 8920635, 9653080, 15035803]; AOC3 [PMID 2296157, 3466164, 4436331, 8460164, 8920635, 9131641 and 13 more]; APRT [PMID 6014, 20958, 2296157, 4383524, 4391087, 7107625 and 7 more]; BCKDHB [PMID 2699399, 9665099]; CPT2; CRAT [PMID 3759988, 11257506]; CS [PMID 9933076, 16006620]; CYP2C18 [PMID 8110777, 9806434, 11128434, 11762128, 12592711, 15579107]; CYP2E1 [PMID 1537826, 2296157, 8853285, 9823300, 12071861, 15987839 and 3 more]; DLD [PMID 12372595, 16436377]; ECHS1 [PMID 8188708, 11580916, 20195903, 20490924]; ENPP1 [PMID 1121274, 1679347, 3194209, 6378901, 8241273]; ENTPD1 [PMID 31912, 237878, 4380255, 4436331, 7592562, 8460164 and 8 more]; ENTPD2 [PMID 31912, 237878, 4380255, 4436331, 8460164, 8981046 and 3 more]; ENTPD3 [PMID 31912, 237878, 4380255, 4436331, 7592562, 8460164 and 8 more]; ENTPD8 [PMID 31912, 237878, 4380255, 4436331, 7592562, 8460164 and 8 more]; EPX [PMID 4436331, 8460164, 9806434, 10464338, 11128434, 11762128 and 1 more]; ESD [PMID 4436331, 8460164]; GCAT [PMID 2263504, 10712613].
ADH1B catalyses a step that follows the step catalysed by GLO1 [PMID 7684374, 8449929]; GLYAT [PMID 657530, 3707752, 10079066, 10903396, 11406611]; GPX2 [PMID 4436331, 8460164, 15802613, 17015272, 17015273]; GPX4 [PMID 4436331, 8460164, 15802613, 17015272, 17015273]; GSR [PMID 4436331, 8460164, 10708558]; GSS [PMID 4436331, 8460164]; HADH [PMID 20195903, 20490924]; HADHB [PMID 7649996, 7775433, 7923814, 9469587, 9568246, 9819701 and 8 more]; HAGH [PMID 4436331, 8460164, 8550579, 15117945]; HMGCL [PMID 11129331]; HMGCS2 [PMID 7893153]; HPRT1 [PMID 6014, 20958, 2296157, 4383524, 4391087, 7107625 and 7 more]; MAOA [PMID 3466164, 8920635, 9653080, 10336614, 11812236, 15035803]; MAOB [PMID 3466164, 8920635, 9653080, 15035803]; MCAT [PMID 12882974]; MCCC1 [PMID 7059658]; MCCC2 [PMID 7059658]; MECR [PMID 4436331, 8460164, 9639574, 15845418, 16600197]; MLYCD [PMID 12123667, 12955715]; NAGS [PMID 7126172, 8898873, 12459178, 12594532]; NME1 [PMID 1968061, 3511062, 4436331, 8460164]; NME1-NME2 [PMID 1968061, 3511062, 4436331, 8460164]; NME2 [PMID 1968061, 3511062, 4436331, 8460164]; NME3 [PMID 1968061, 3511062, 4436331, 8460164]; NME4 [PMID 1968061, 3511062, 4436331, 8460164].
ADH1B catalyses a step that follows the step catalysed by NME5 [PMID 1968061, 3511062, 4436331, 8460164]; NME6 [PMID 1968061, 3511062, 4436331, 8460164]; NME7 [PMID 1968061, 3511062, 4436331, 8460164]; PANK1 [PMID 1121274, 1679347, 3194209, 6378901, 8241273]; PANK2 [PMID 1121274, 1679347, 3194209, 6378901, 8241273]; PANK3 [PMID 1121274, 1679347, 3194209, 6378901, 8241273]; PANK4 [PMID 1121274, 1679347, 3194209, 6378901, 8241273]; PDHA1 [PMID 12372595, 16436377]; PDHA2 [PMID 12372595, 16436377]; PDHB [PMID 12372595, 16436377]; PDHX [PMID 12372595, 16436377]; PECR [PMID 4436331, 8460164, 9639574, 15845418, 16600197]; PKLR [PMID 1968061, 3511062, 4436331, 8460164]; PKM [PMID 1968061, 3511062, 4436331, 8460164]; PTGR3 [PMID 2296157, 4436331, 8460164, 9806434, 9823300, 11128434 and 4 more]; SCD [PMID 8076640, 9620315]; SCD5 [PMID 8076640, 9620315]; SCP2 [PMID 10706581]; SDS [PMID 34392, 6151837, 7696329, 11322891, 12545200, 16951743]; SLC25A16 [PMID 14598172]; SLC7A9 [PMID 4436331, 8460164, 11076394, 11076396, 14579113]; SPR [PMID 1735445, 1988962, 2355017, 6361812, 7892212]; SUCLA2 [PMID 9765291, 13783048]; SUCLG1 [PMID 9765291, 13783048]; SUCLG2 [PMID 9765291, 13783048].
ADH1B catalyses a step that follows the step catalysed by TUBA8 [PMID 8188708, 11580916].
ADH1B catalyses a step that precedes the step catalysed by ACAA2 [PMID 7649996, 7775433, 7923814, 9469587, 9568246, 9819701 and 8 more]; ACACB [PMID 10677481]; ACADL [PMID 1047780, 8973539, 11135616]; ACADM [PMID 1047780, 2565344, 3035565, 8973539, 9819701, 11135616 and 2 more]; ACADS [PMID 2565344, 3035565, 20195903, 20490924]; ACADSB [PMID 1047780, 8973539, 11135616]; ACADVL [PMID 20195903, 20490924]; ACAT1 [PMID 676035]; ACOT2 [PMID 9153233, 10092594, 10578051, 10817395, 10944470, 11013297 and 4 more]; ACOT7 [PMID 9153233, 10092594, 10578051, 10817395, 10944470, 11013297 and 4 more]; ACOX1 [PMID 1047780, 8973539, 11135616]; ACSL1 [PMID 9784915, 10479480, 10675551, 11707336]; ACSL3 [PMID 9784915, 10479480, 10675551, 11707336]; ACSL4 [PMID 9784915, 10479480, 10675551, 11707336]; ACSL5 [PMID 9784915, 10479480, 10675551, 11707336]; ACSM1 [PMID 3297476, 11470804]; ACSS1 [PMID 4326157, 11150295]; ADH1A [PMID 2296157, 4436331, 8460164, 9806434, 9823300, 11128434 and 4 more]; ADH1C [PMID 2296157, 4436331, 8460164, 9806434, 9823300, 11128434 and 4 more]; ADH4 [PMID 2296157, 4436331, 8460164, 9806434, 9823300, 11128434 and 4 more]; ADH5 [PMID 2296157, 4436331, 8460164, 9806434, 9823300, 11128434 and 4 more]; ADH6 [PMID 2296157, 4436331, 8460164, 9806434, 9823300, 11128434 and 4 more]; ADH7 [PMID 2296157, 4436331, 8460164, 9806434, 9823300, 11128434 and 4 more]; ADHFE1 [PMID 2296157, 4436331, 8460164, 9806434, 9823300, 11128434 and 4 more]; AKR1A1 [PMID 1537826, 2296157, 9823300, 12071861, 15987839].
ADH1B catalyses a step that precedes the step catalysed by AKR1B1 [PMID 1537826, 2296157, 9823300, 12071861, 15987839]; AKR7A2 [PMID 1537826, 2296157, 9823300, 12071861, 15987839]; ALDH1A1 [PMID 9982, 224930, 270680, 427099, 1755855, 1985938 and 19 more]; ALDH1A2 [PMID 2296157, 6487654, 9823300, 11762128, 12071861, 12592711 and 2 more]; ALDH1A3 [PMID 2296157, 3466164, 6487654, 9823300, 10424772, 11762128 and 4 more]; ALDH3A1 [PMID 2296157, 3466164, 6487654, 9823300, 10424772, 11762128 and 7 more]; ALDH3A2 [PMID 2296157, 3161078, 6487654, 9823300, 11762128, 12071861 and 4 more]; ALDH3B1 [PMID 2296157, 3466164, 6487654, 9823300, 10424772, 11762128 and 5 more]; ALDH3B2 [PMID 2296157, 3466164, 6487654, 9823300, 10424772, 11762128 and 5 more]; ALDH6A1 [PMID 1527093, 6418146, 10947204]; ALDH7A1 [PMID 2296157, 6487654, 9823300, 11762128, 12071861, 12592711 and 2 more]; ALDH9A1 [PMID 2296157, 6487654, 9823300, 11762128, 12071861, 12592711 and 4 more]; APRT [PMID 6014, 20958, 2296157, 4383524, 4391087, 7107625 and 5 more]; BCKDHA [PMID 1429740, 2914958]; BCKDHB [PMID 1429740, 2699399, 2914958, 9665099]; CPT2 [PMID 1528846, 1988962, 11274214]; CRAT [PMID 3759988, 11257506]; CS [PMID 9933076, 16006620]; DBT [PMID 1429740, 2914958]; DLD [PMID 1429740, 1542694, 2914958, 12372595, 16436377]; DLST [PMID 1542694]; ECHS1 [PMID 20195903, 20490924]; ENPP1 [PMID 1121274, 1679347, 3194209, 6378901, 8241273]; ENTPD1 [PMID 31912, 237878, 4380255, 4436331, 7592562, 8460164 and 4 more]; ENTPD2 [PMID 31912, 237878, 4380255, 4436331, 8460164, 8981046 and 3 more].
ADH1B catalyses a step that precedes the step catalysed by ENTPD3 [PMID 31912, 237878, 4380255, 4436331, 7592562, 8460164 and 4 more]; ENTPD8 [PMID 31912, 237878, 4380255, 4436331, 7592562, 8460164 and 4 more]; ESD [PMID 4436331, 8460164]; GCAT [PMID 10712613]; GGT1 [PMID 4436331, 8460164, 15469854]; GLO1 [PMID 2296157, 4436331, 7684374, 8449929, 8460164, 15987839]; GLYAT [PMID 657530, 3707752, 10079066, 10903396, 11406611]; GMPS [PMID 4073493]; GPX2 [PMID 4436331, 8460164, 15802613, 17015272, 17015273]; GPX4 [PMID 4436331, 8460164, 15802613, 17015272, 17015273]; HADH [PMID 20195903, 20490924]; HADHB [PMID 7649996, 7775433, 7923814, 9469587, 9568246, 9819701 and 8 more]; HAGH [PMID 8550579, 15117945]; HMGCS2 [PMID 7893153]; HPRT1 [PMID 6014, 20958, 2296157, 4383524, 4391087, 7107625 and 5 more]; MCAT [PMID 12882974]; MCCC1 [PMID 7059658]; MCCC2 [PMID 7059658]; MECR [PMID 4436331, 8460164, 9639574, 15845418, 16600197]; NAGS [PMID 7126172, 8898873, 12459178, 12594532]; NME1 [PMID 1968061, 3511062, 4436331, 8460164]; NME1-NME2 [PMID 1968061, 3511062, 4436331, 8460164]; NME2 [PMID 1968061, 3511062, 4436331, 8460164]; NME3 [PMID 1968061, 3511062, 4436331, 8460164]; NME4 [PMID 1968061, 3511062, 4436331, 8460164].
ADH1B catalyses a step that precedes the step catalysed by NME5 [PMID 1968061, 3511062, 4436331, 8460164]; NME6 [PMID 1968061, 3511062, 4436331, 8460164]; NME7 [PMID 1968061, 3511062, 4436331, 8460164]; OGDH [PMID 1542694]; PANK1 [PMID 1121274, 1679347, 3194209, 6378901, 8241273]; PANK2 [PMID 1121274, 1679347, 3194209, 6378901, 8241273]; PANK3 [PMID 1121274, 1679347, 3194209, 6378901, 8241273]; PANK4 [PMID 1121274, 1679347, 3194209, 6378901, 8241273]; PDHA1 [PMID 12372595, 16436377]; PDHA2 [PMID 12372595, 16436377]; PDHB [PMID 12372595, 16436377]; PDHX [PMID 1542694, 12372595, 16436377]; PECR [PMID 4436331, 8460164, 9639574, 15845418, 16600197]; PKLR [PMID 1968061, 3511062, 4436331, 8460164]; PKM [PMID 1968061, 3511062, 4436331, 8460164]; PTGR3 [PMID 2296157, 4436331, 8460164, 9806434, 9823300, 11128434 and 4 more]; SCD [PMID 8076640, 9620315]; SCD5 [PMID 8076640, 9620315]; SCP2 [PMID 10706581]; SDS [PMID 34392, 6151837, 7696329, 11322891, 12545200, 16951743]; SLC25A16 [PMID 14598172]; SLC7A9 [PMID 4436331, 8460164, 11076394, 11076396, 14579113]; SPR [PMID 1735445, 1988962, 2355017, 6361812, 7892212]; SUCLA2 [PMID 9765291, 13783048]; SUCLG1 [PMID 9765291, 13783048].
ADH1B catalyses a step that precedes the step catalysed by SUCLG2 [PMID 9765291, 13783048].
ADH1B controls consumption of (R)-S-lactoylglutathionate(1-); (R)-lactaldehyde; (R)-propane-1,2-diol [PMID 2296157, 9823300, 12071861, 15987839]; (S)-lactaldehyde [PMID 2296157, 15987839]; (S)-propane-1,2-diol [PMID 2296157, 15987839]; 3,4-dihydroxymandelaldehyde [PMID 3466164]; 3,4-dihydroxyphenylethyleneglycol [PMID 3466164]; 3-oxooleoyl-CoA; S-formylglutathionate(1-) [PMID 4436331, 8460164]; acetyl-CoA(4-); coenzyme A(4-); ethanol [PMID 9982, 270680, 427099, 1755855, 1985938, 4504607 and 12 more]; formaldehyde [PMID 4436331, 8460164, 9806434, 11128434, 11762128, 12592711]; glutathionate(1-) [PMID 4436331, 8460164]; methanol [PMID 9806434, 11128434, 11762128, 12592711, 21167143]; methylglyoxal [PMID 2296157, 9823300, 12071861, 15987839]; palmitoleoyl-CoA(4-); sphinganine 1-phosphate(1-) [PMID 7575445].
ADH1B controls production of (R)-S-lactoylglutathionate(1-); (R)-lactaldehyde [PMID 2296157, 9823300, 12071861, 15987839]; (S)-lactaldehyde [PMID 2296157, 15987839]; 3,4-dihydroxymandelaldehyde [PMID 3466164]; 3,4-dihydroxyphenylethyleneglycol [PMID 3466164]; 3-oxooleoyl-CoA; S-formylglutathionate(1-) [PMID 4436331, 8460164]; acetaldehyde [PMID 9982, 270680, 427099, 1755855, 1985938, 4504607 and 9 more]; acetyl-CoA(4-); coenzyme A(4-); formaldehyde [PMID 4436331, 8460164, 9806434, 11128434, 11762128, 12592711]; glutathionate(1-) [PMID 4436331, 8460164]; methanol [PMID 9806434, 11128434, 11762128, 12592711]; methylglyoxal [PMID 2296157, 15987839]; palmitoleoyl-CoA(4-); sebacic acid; sphinganine(1+) [PMID 7575445]; volemitol [PMID 15060085].
ADH1B is in a complex with ADH1A; ADH1C; ALDH3A2.